Activated STAT3/5 signaling pathway by IL-6 receptor, Prolactin (PRL) receptor, VEGF Receptor, EGF Receptor, and IL-10 receptor
Signal Transducer and Activator of Transcription (STATs) Proteins in Cancer and Inflammation: Functions and Therapeutic Implication. Chin-Yap Loh, et al. Front Oncol. 2019;9:48. PMC6393348, Figure 2

Activated STAT3/5 signaling pathway by IL-6 receptor, Prolactin (PRL) receptor, VEGF Receptor, EGF Receptor, and IL-10 receptor. STAT3 and STAT5 are activated through tyrosine phosphorylation, then the STAT3/5 moomer undergoes dimerization and translocated into the nucleus. In the nucleus, STAT3/5 dimers binds to the promoter region or γ-interferon activation sequence (GAS) of target genes with co-factors, such as Nuclear Factor Kappa (NF-κB), Hypoxia-inducible factor 1-alpha (HIF-1α), protein kinase B (Akt), and p300 to transcript genes related to inflammation, proliferation, migration, and survival. NF-κB is activated through the phosphorylation of Inhibitor of kappa (IκB-α). PRLR activate Mitogen-activated protein kinase (MAPK) and Phosphoinosite 3-kinase (PI3K) pathways to produce co-regulators that are required for expression of certain STAT5-related genes.

Text mining of the figure suggests these Homo sapiens genes: EGF, PRL, PRLR, EGFR, JAK2, STAT3
